Reaction catalysed:
- L-seryl-[protein] + UDP-N-acetyl-alpha-D-galactosamine = a 3-O-[N-acetyl-alpha-D-galactosaminyl]-L-seryl-[protein] + UDP + H(+)
- L-threonyl-[protein] + UDP-N-acetyl-alpha-D-galactosamine = a 3-O-[N-acetyl-alpha-D-galactosaminyl]-L-threonyl-[protein] + UDP + H(+)
Rhea reactions: L-seryl-[protein] + UDP-N-acetyl-alpha-D-galactosamine = a 3-O-[N-acetyl-alpha-D-galactosaminyl]-L-seryl-[protein] + UDP + H(+) (RHEA:23956); L-threonyl-[protein] + UDP-N-acetyl-alpha-D-galactosamine = a 3-O-[N-acetyl-alpha-D-galactosaminyl]-L-threonyl-[protein] + UDP + H(+) (RHEA:52424)
Cofactors recorded on its proteins: Mn(2+) (67), Ca(2+) (1)
Pathways recorded on its proteins:
- Protein modification; protein glycosylation (67)

Swiss-Prot proteins (67 in 13 organisms):
- Biomphalaria glabrata (Bloodfluke planorb) (Freshwater snail): S5S833
- Bos taurus (Bovine): GALNT1 (Q07537), GALNT6 (Q5EA41)
- Caenorhabditis briggsae: gly-10 (A8Y236)
- Caenorhabditis elegans: gly-3 (P34678), gly-4 (Q8I136), gly-5 (Q95ZJ1), gly-10 (O45947), gly-11 (Q7K755)
- Drosophila melanogaster (Fruit fly): Pgant1 (Q6WV20), Pgant2 (Q6WV19), Pgant3 (Q9Y117), Pgant4 (Q8IA42), Pgant5 (Q6WV17), Pgant6 (Q6WV16), Pgant7 (Q8MV48), Pgant8 (Q9VUT6), Pgant9 (Q8MRC9), pgant10 (Q8IA43), pgant13 (Q8MYY6), Pgant35A (Q8MVS5)
- Homo sapiens (Human): GALNT1 (Q10472), GALNT2 (Q10471), GALNT3 (Q14435), GALNT4 (Q8N4A0), GALNT5 (Q7Z7M9), GALNT6 (Q8NCL4), GALNT7 (Q86SF2), GALNT8 (Q9NY28), GALNT9 (Q9HCQ5), GALNT10 (Q86SR1), GALNT11 (Q8NCW6), GALNT12 (Q8IXK2), GALNT13 (Q8IUC8), GALNT14 (Q96FL9), GALNT15 (Q8N3T1), GALNT16 (Q8N428), GALNT17 (Q6IS24), GALNT18 (Q6P9A2), GALNTL6 (Q49A17)
- Macaca fascicularis (Crab-eating macaque) (Cynomolgus monkey): GALNT9 (Q9GM01)
- Mus musculus (Mouse): Galnt1 (O08912), Galnt2 (Q6PB93), Galnt3 (P70419), Galnt4 (O08832), Galnt5 (Q8C102), Galnt6 (Q8C7U7), Galnt7 (Q80VA0), Galnt10 (Q6P9S7), Galnt11 (Q921L8), Galnt12 (Q8BGT9), Galnt13 (Q8CF93), Galnt14 (Q8BVG5), Galnt15 (Q9D2N8), Galnt16 (Q9JJ61), Galnt17 (Q7TT15), Galnt18 (Q8K1B9)
- Pongo abelii (Sumatran orangutan) (Pongo pygmaeus abelii): GALNT7 (Q5RFJ6)
- Rattus norvegicus (Rat): Galnt1 (Q10473), Galnt5 (O88422), Galnt7 (Q9R0C5), Galnt10 (Q925R7), Galnt11 (Q6P6V1), Galnt13 (Q6UE39)
- Sus scrofa (Pig): GALNT1 (Q29121)
- Taeniopygia guttata (Zebra finch) (Poephila guttata): GALNT3 (H0ZAB5)
- Xenopus tropicalis (Western clawed frog) (Silurana tropicalis): galnt11 (Q6DJR8)

This is EC 2.4.1.41, polypeptide N-acetylgalactosaminyltransferase.
Other names: protein-UDP acetylgalactosaminyltransferase
Class: Transferases (EC 2.-.-.-) > Glycosyltransferases (EC 2.4.-.-) > Hexosyltransferases (EC 2.4.1.-)
Comments:
- The glycosyl residue is transferred to threonine or serine hydroxy groups on the polypeptide core of submaxillary mucin, kappa-casein, apofetuin and some other acceptors of high molecular mass.
